baicalein degradation (hydrogen peroxide detoxification) (MetaCyc pathway; reactions matched in BKMS-react)

- baicalin-beta-D-glucuronidase (EC 3.2.1.167); glycyrrhizin glucuronohydrolase (glycyrrhetinic acid 3-O-beta-D-glucuronide-forming) (EC 3.2.1.B44): baicalin + H2O = baicalein + D-glucuronate
   note: natural substrates
   ids: MetaCyc RXN-11760; BRENDA BR49329
- peroxidase (EC 1.11.1.7) [Homo sapiens EPX, LPO; Mus musculus Epx, Lpo; Arabidopsis thaliana PER10, PER11, PER12, PER13, PER14, PER15, PER16, PER17, PER18, PER19, PER1, PER20]: baicalein + hydrogen peroxide = 6,7-dehydrobaicalein + H2O
   note: natural substrates
   ids: MetaCyc RXN-14240
Gene names in square brackets are Swiss-Prot proteins with that EC number.